Regulator: PARK7 (Parkinsonism associated deglycase)
Species: Homo sapiens
Database: CollecTRI2
Regulator class: transcription cofactor
Content: signed links from curated resources and from text mining of abstracts (ExTRI2); counts in brackets are statements of an increase or a decrease

Activated targets (101):
- ABCB1 (ATP binding cassette subfamily B member 1): ExTRI2; PMID 33079995
- ABCC1 (ATP binding cassette subfamily C member 1 (ABCC1 blood group)): ExTRI2 (4 up, 0 down); PMID 33476627, 33093270
- AHCY (adenosylhomocysteinase): ExTRI2; PMID 32144268
- AKT1 (AKT serine/threonine kinase 1): ExTRI2 (18 up, 3 down); PMID 26432617, 22492997, 32417759, 20133695, 27544688, 21725356, 29411439, 30536312 and 13 more
- ALB (albumin): ExTRI2; PMID 25416785
- AR (androgen receptor): ExTRI2 (6 up, 1 down); PMID 11477070, 17510388, 15056870, 12612053, 29959620, 16246899, 28956004
- ATF4 (activating transcription factor 4): ExTRI2 (2 up, 0 down); PMID 30755590
- BBS1 (Bardet-Biedl syndrome 1): ExTRI2; PMID 26254420
- BCL2 (BCL2 apoptosis regulator): ExTRI2 (7 up, 2 down); PMID 31477270, 33241024, 29115508, 28074428, 33079995, 38098323, 32132307, 32347295
- BCL2L1 (BCL2 like 1): ExTRI2; PMID 29175327, 22892098, 21852238
- BDNF (brain derived neurotrophic factor): ExTRI2; PMID 29105838
- BMP4 (bone morphogenetic protein 4): ExTRI2; PMID 30158634
- CAT (catalase): ExTRI2 (4 up, 0 down); PMID 24293249, 31593688, 23281015, 26081287
- CAV1 (caveolin 1): ExTRI2 (3 up, 1 down); PMID 27346864, 29069575
- CBS (cystathionine beta-synthase): ExTRI2; PMID 23745510
- CCK (cholecystokinin): ExTRI2 (3 up, 0 down); PMID 24348900
- CCL2 (C-C motif chemokine ligand 2): ExTRI2 (5 up, 0 down); PMID 32176388, 27277679, 29358306
- CISH (cytokine inducible SH2 containing protein): ExTRI2; PMID 24963279
- CTNNB1 (catenin beta 1): ExTRI2; PMID 23714193, 33476627
- CX3CL1 (C-X3-C motif chemokine ligand 1): ExTRI2; PMID 27277679
- CXCL8 (C-X-C motif chemokine ligand 8): ExTRI2, GOA (2 up, 0 down); PMID 21097510, 29358306
- DDIT3 (DNA damage inducible transcript 3): ExTRI2; PMID 30755590
- ELK1 (ETS transcription factor ELK1): ExTRI2; PMID 32918333
- ERBB3 (erb-b2 receptor tyrosine kinase 3): ExTRI2 (2 up, 0 down); PMID 27582551
- EZR (ezrin): ExTRI2; PMID 26215528
- FGF9 (fibroblast growth factor 9): ExTRI2 (3 up, 0 down); PMID 32366371, 36634211
- FLOT1 (flotillin 1): ExTRI2; PMID 27346864
- GAPDH (glyceraldehyde-3-phosphate dehydrogenase): ExTRI2; PMID 25416785
- GCLC (glutamate-cysteine ligase catalytic subunit): ExTRI2; PMID 29234413
- GCLM (glutamate-cysteine ligase modifier subunit): GOA; PMID 17015834
- GFAP (glial fibrillary acidic protein): ExTRI2; PMID 30171910
- GSR (glutathione-disulfide reductase): ExTRI2; PMID 24936441
- HIF1A (hypoxia inducible factor 1 subunit alpha): ExTRI2 (3 up, 1 down); PMID 30410397, 22664331, 24899725, 19144925
- HIPK1 (homeodomain interacting protein kinase 1): ExTRI2; PMID 16390825
- HMOX1 (heme oxygenase 1): ExTRI2 (16 up, 1 down); PMID 25082883, 30634017, 28600848, 30954702, 27093578, 33476627, 34134954, 28442712 and 5 more
- HNF4A (hepatocyte nuclear factor 4 alpha): ExTRI2; PMID 30158634
- HRAS (HRas proto-oncogene, GTPase): ExTRI2; PMID 33614917
- HSPA1B (heat shock protein family A (Hsp70) member 1B): ExTRI2 (3 up, 0 down); PMID 16227205, 21372141
- HSPA4 (heat shock protein family A (Hsp70) member 4): ExTRI2 (2 up, 0 down); PMID 18382667, 30858124, 18331584
- HSPA5 (heat shock protein family A (Hsp70) member 5): ExTRI2; PMID 30755590
- ICAM1 (intercellular adhesion molecule 1): ExTRI2, GOA (2 up, 1 down); PMID 21097510, 29358306, 28600848
- IGFBP7 (insulin like growth factor binding protein 7): ExTRI2; PMID 26462467
- IKBKB (inhibitor of nuclear factor kappa B kinase subunit beta): ExTRI2; PMID 33069779
- IL10 (interleukin 10): ExTRI2 (2 up, 0 down); PMID 33683631, 33392187
- IL3 (interleukin 3): ExTRI2; PMID 28956004
- IL4 (interleukin 4): ExTRI2 (2 up, 0 down); PMID 33683631, 33392187
- KRAS (KRas proto-oncogene, GTPase): ExTRI2 (2 up, 0 down); PMID 33614917
- LDLR (low density lipoprotein receptor): ExTRI2 (4 up, 0 down); PMID 22666465, 27581498, 28092737
- MAP1LC3A (microtubule associated protein 1 light chain 3 alpha): ExTRI2; PMID 38098323
- MAP2K1 (mitogen-activated protein kinase kinase 1): ExTRI2; PMID 19371728
- MAPK1 (mitogen-activated protein kinase 1): ExTRI2 (2 up, 0 down); PMID 22223849, 23149933
- MAPK14 (mitogen-activated protein kinase 14): ExTRI2; PMID 30242669
- MMP2 (matrix metallopeptidase 2): ExTRI2 (2 up, 0 down); PMID 24398929, 29258409
- MYC (MYC proto-oncogene, bHLH transcription factor): ExTRI2 (2 up, 0 down); PMID 19384955
- MYH7 (myosin heavy chain 7): ExTRI2; PMID 24637782
- MYH8 (myosin heavy chain 8): ExTRI2; PMID 24637782
- NES (nestin): ExTRI2; PMID 33188296
- NFE2L2 (NFE2 like bZIP transcription factor 2): ExTRI2 (29 up, 1 down); PMID 26432617, 20377612, 29147905, 29234413, 36167256, 25895590, 19265038, 25037998 and 27 more
- NOS3 (nitric oxide synthase 3): ExTRI2 (2 up, 1 down); PMID 24323315, 29115508
- NOTCH1 (notch receptor 1): ExTRI2 (3 up, 0 down); PMID 33188296, 36167256
- NQO1 (NAD(P)H quinone dehydrogenase 1): ExTRI2, GOA (8 up, 0 down); PMID 17015834, 25833141, 25082883, 30634017, 28442712, 34134954
- NR4A2 (nuclear receptor subfamily 4 group A member 2): ExTRI2 (6 up, 0 down); PMID 26873851, 22024154
- NRAS (NRAS proto-oncogene, GTPase): ExTRI2; PMID 33614917
- PARP1 (poly(ADP-ribose) polymerase 1): ExTRI2; PMID 37239999, 32959108
- PGP (phosphoglycolate phosphatase): ExTRI2 (3 up, 0 down); PMID 31477270
- PINK1 (PTEN induced kinase 1): ExTRI2 (2 up, 1 down); PMID 20698836, 16632486, 36039535
- PLAU (plasminogen activator, urokinase): ExTRI2 (2 up, 0 down); PMID 22223849
- PLCB2 (phospholipase C beta 2): ExTRI2; PMID 35835217
- PON2 (paraoxonase 2): ExTRI2; PMID 25210784
- POU5F1 (POU class 5 homeobox 1): ExTRI2; PMID 33188296
- PPARG (peroxisome proliferator activated receptor gamma): ExTRI2 (2 up, 0 down); PMID 28600848
- PPARGC1A (PPARG coactivator 1 alpha): ExTRI2; PMID 27034888, 33077496
- PRAP1 (proline rich acidic protein 1): ExTRI2; PMID 33614917
- PRDX6 (peroxiredoxin 6): ExTRI2; PMID 22542940
- PTGFR (prostaglandin F receptor): ExTRI2; PMID 29358306
- PTK2 (protein tyrosine kinase 2): ExTRI2; PMID 21114918
- PYCR1 (pyrroline-5-carboxylate reductase 1): ExTRI2; PMID 23743200
- RAF1 (Raf-1 proto-oncogene, serine/threonine kinase): ExTRI2; PMID 26048984
- RREB1 (ras responsive element binding protein 1): ExTRI2 (4 up, 0 down); PMID 29147905, 26462467, 28956004
- SIRT1 (sirtuin 1): ExTRI2 (4 up, 0 down); PMID 27105916, 31053297
- SLC18A2 (solute carrier family 18 member A2): ExTRI2, GOA (7 up, 0 down); PMID 24252804, 22887838, 22554508
- SLC25A14 (solute carrier family 25 member 14): ExTRI2 (2 up, 0 down); PMID 31054074, 21068725
- SLC25A27 (solute carrier family 25 member 27): ExTRI2 (7 up, 1 down); PMID 29315581, 31054074, 21068725
- SNAI1 (snail family transcriptional repressor 1): ExTRI2; PMID 24504364
- SOD1 (superoxide dismutase 1): ExTRI2 (5 up, 0 down); PMID 21796667, 24144264, 29234413, 24567322, 32918333
- SOD2 (superoxide dismutase 2): ExTRI2 (10 up, 0 down); PMID 18689799, 34093596, 29234413, 25915512, 31593688, 22664331
- SOD3 (superoxide dismutase 3): ExTRI2; PMID 16115732
- SOX2 (SRY-box transcription factor 2): ExTRI2; PMID 33188296
- SPTLC2 (serine palmitoyltransferase long chain base subunit 2): ExTRI2; PMID 25978603
- SRC (SRC proto-oncogene, non-receptor tyrosine kinase): ExTRI2 (2 up, 0 down); PMID 22223849, 33614917
- SREBF1 (sterol regulatory element binding transcription factor 1): ExTRI2; PMID 29147905
- STAT3 (signal transducer and activator of transcription 3): ExTRI2; PMID 30171910
- TAGLN (transgelin): ExTRI2 (2 up, 0 down); PMID 29069575
- TH (tyrosine hydroxylase): ExTRI2, GOA (21 up, 3 down); PMID 16731528, 31232473, 22024154, 20938049, 21368136, 31734455, 22583430, 16356647 and 2 more
- THBS1 (thrombospondin 1): ExTRI2; PMID 36008860
- TLR2 (toll like receptor 2): ExTRI2; PMID 34014921
- TLR4 (toll like receptor 4): ExTRI2; PMID 34014921
- TREM2 (triggering receptor expressed on myeloid cells 2): ExTRI2; PMID 24355073
- UGT1A1 (UDP glucuronosyltransferase family 1 member A1): ExTRI2 (2 up, 0 down); PMID 35835217
- UGT2B7 (UDP glucuronosyltransferase family 2 member B7): ExTRI2; PMID 24820270
- WNT3A (Wnt family member 3A): ExTRI2; PMID 33476627

Repressed targets (95):
- MAP3K1 (mitogen-activated protein kinase kinase kinase 1): ExTRI2 (0 up, 2 down); PMID 18309325
- BBC3 (BCL2 binding component 3): ExTRI2, GOA (0 up, 2 down); PMID 22683601
- CASP1 (caspase 1): ExTRI2; PMID 33850529
- GRIN1 (glutamate ionotropic receptor NMDA type subunit 1): ExTRI2; PMID 20698836
- KLF6 (KLF transcription factor 6): ExTRI2 (0 up, 3 down); PMID 27734217
- SNCA (synuclein alpha): ExTRI2 (2 up, 9 down); PMID 26432617, 22664331, 25833141, 29021755, 37674036, 34831132, 18382667, 20089532 and 7 more
- ATP6AP2 (ATPase H+ transporting accessory protein 2): ExTRI2 (1 up, 1 down); PMID 25463323
- BECN1 (beclin 1): ExTRI2 (1 up, 1 down); PMID 20510502, 22898350
- SENP1 (SUMO specific peptidase 1): ExTRI2; PMID 27108530
- CASP9 (caspase 9): ExTRI2 (0 up, 2 down); PMID 33241024
- PTGDS (prostaglandin D2 synthase): ExTRI2; PMID 30954702
- IL6 (interleukin 6): ExTRI2 (2 up, 3 down); PMID 32151250, 19276172, 29358306, 33476627, 32987947
- TP53 (tumor protein p53): ExTRI2 (7 up, 16 down); PMID 15703819, 32132307, 22683601, 29147905, 18042550, 18339323, 32959108, 27105916 and 15 more
- CHAC1 (ChaC glutathione specific gamma-glutamylcyclotransferase 1): ExTRI2 (0 up, 3 down); PMID 35988816
- MIR221 (microRNA 221): ExTRI2 (4 up, 1 down); PMID 30107296
- TARDBP (TAR DNA binding protein): ExTRI2; PMID 30372676
- TRIM63 (tripartite motif containing 63): ExTRI2; PMID 37469245, 26408915
- UCP2 (uncoupling protein 2): ExTRI2; PMID 30995881
- PPP2CA (protein phosphatase 2 catalytic subunit alpha): ExTRI2; PMID 19371728
- DUSP1 (dual specificity phosphatase 1): ExTRI2 (0 up, 2 down); PMID 23149933
- SOCS1 (suppressor of cytokine signaling 1): ExTRI2 (1 up, 2 down); PMID 24963279
- MUC4 (mucin 4, cell surface associated): ExTRI2; PMID 37839104
- IL1B (interleukin 1 beta): ExTRI2 (0 up, 5 down); PMID 25706411, 32151250, 33850529, 33392187
- NOX4 (NADPH oxidase 4): ExTRI2 (0 up, 2 down); PMID 22215708, 36042578
- IRS2 (insulin receptor substrate 2): ExTRI2; PMID 29411439
- CDH1 (cadherin 1): ExTRI2; PMID 24504364
- PSMB10 (proteasome 20S subunit beta 10): ExTRI2; PMID 36509316
- MAP3K5 (mitogen-activated protein kinase kinase kinase 5): ExTRI2 (3 up, 6 down); PMID 20213747, 20385180, 15983381, 24392637, 19293155, 17331951
- KLF4 (KLF transcription factor 4): ExTRI2; PMID 33501750
- MAOB (monoamine oxidase B): ExTRI2 (0 up, 6 down); PMID 37225849
- LGALS7 (galectin 7): ExTRI2; PMID 22542940
- GLB1 (galactosidase beta 1): ExTRI2; PMID 28600848
- BAX (BCL2 associated X, apoptosis regulator): ExTRI2 (0 up, 7 down); PMID 18042550, 32959108, 32132307, 33241024, 29115508, 28074428, 22892098, 21852238
- TNF (tumor necrosis factor): ExTRI2 (2 up, 5 down); PMID 35896699, 30954702, 32151250, 32987947, 33392187, 26691871
- MTOR (mechanistic target of rapamycin kinase): ExTRI2 (1 up, 1 down); PMID 28803490, 31593688, 19144925, 38098323
- DNM1L (dynamin 1L): ExTRI2; PMID 22428580
- NFE2 (nuclear factor, erythroid 2): ExTRI2 (0 up, 2 down); PMID 29476075
- OTUD7B (OTU deubiquitinase 7B): ExTRI2 (0 up, 2 down); PMID 34374892
- ACTA1 (actin alpha 1, skeletal muscle): ExTRI2 (1 up, 1 down); PMID 28949093
- FBXO32 (F-box protein 32): ExTRI2; PMID 37469245, 26408915
- NOS2 (nitric oxide synthase 2): ExTRI2 (0 up, 2 down); PMID 19276172, 29936932
- CACNA1C (calcium voltage-gated channel subunit alpha1 C): ExTRI2; PMID 37903257
- SFPQ (splicing factor proline and glutamine rich): ExTRI2 (0 up, 2 down); PMID 29147905, 15790595
- CD247 (CD247 molecule): ExTRI2; PMID 24953490
- ATP6V0D2 (ATPase H+ transporting V0 subunit d2): ExTRI2; PMID 35896699
- IL18 (interleukin 18): ExTRI2; PMID 33850529
- FOXP3 (forkhead box P3): ExTRI2; PMID 26634899
- DAXX (death domain associated protein): ExTRI2 (0 up, 3 down); PMID 26432617, 32959108, 32715759
- NFATC1 (nuclear factor of activated T cells 1): ExTRI2; PMID 35896699
- S100A8 (S100 calcium binding protein A8): ExTRI2; PMID 32715759
- SMAD3 (SMAD family member 3): ExTRI2; PMID 29069575
- NUP62 (nucleoporin 62): ExTRI2; PMID 33392187
- GLRX (glutaredoxin): ExTRI2; PMID 24936441
- S100A9 (S100 calcium binding protein A9): ExTRI2; PMID 32715759
- CDKN1A (cyclin dependent kinase inhibitor 1A): ExTRI2; PMID 23149933
- SEPHS1 (selenophosphate synthetase 1): ExTRI2; PMID 22542940
- S1PR2 (sphingosine-1-phosphate receptor 2): ExTRI2; PMID 29511860
- CYP2E1 (cytochrome P450 family 2 subfamily E member 1): ExTRI2 (0 up, 2 down); PMID 34173170
- S1PR1 (sphingosine-1-phosphate receptor 1): ExTRI2; PMID 29511860
- TXN (thioredoxin): ExTRI2, GOA (8 up, 1 down); PMID 22492997, 26432617, 24936441
- CASP3 (caspase 3): ExTRI2 (0 up, 3 down); PMID 32959108, 32132307, 33241024, 38098323
- PTGS2 (prostaglandin-endoperoxide synthase 2): ExTRI2 (0 up, 3 down); PMID 26691871, 19276172, 29936932
- SPP1 (secreted phosphoprotein 1): ExTRI2; PMID 33501750
- MKI67 (marker of proliferation Ki-67): ExTRI2 (0 up, 2 down); PMID 33241024
- IL17A (interleukin 17A): ExTRI2; PMID 35896699
- CST6 (cystatin E/M): ExTRI2 (0 up, 3 down); PMID 28956004
- NLRP3 (NLR family pyrin domain containing 3): ExTRI2; PMID 32526245, 35807002
- MMP9 (matrix metallopeptidase 9): ExTRI2 (2 up, 1 down); PMID 24398929, 29258409, 35896699
- IDH2 (isocitrate dehydrogenase (NADP(+)) 2): ExTRI2; PMID 30443192
- ITPR3 (inositol 1,4,5-trisphosphate receptor type 3): ExTRI2; PMID 31767755, 31054074
- KEAP1 (kelch like ECH associated protein 1): ExTRI2 (0 up, 2 down); PMID 37199801, 38098323
- UCP1 (uncoupling protein 1): ExTRI2; PMID 28224045
- HSPD1 (heat shock protein family D (Hsp60) member 1): ExTRI2; PMID 30995881
- VEGFA (vascular endothelial growth factor A): ExTRI2; PMID 35896699
- KLF17 (KLF transcription factor 17): ExTRI2 (0 up, 2 down); PMID 24504364
- GSK3B (glycogen synthase kinase 3 beta): ExTRI2; PMID 26913805
- PCNA (proliferating cell nuclear antigen): ExTRI2 (0 up, 2 down); PMID 33241024
- CTSK (cathepsin K): ExTRI2; PMID 35896699
- CCND1 (cyclin D1): ExTRI2 (1 up, 2 down); PMID 23230227, 30158634
- TGFB1 (transforming growth factor beta 1): ExTRI2 (1 up, 1 down); PMID 29069575, 32987947
- SMAD2 (SMAD family member 2): ExTRI2; PMID 29069575
- MAP1B (microtubule associated protein 1B): ExTRI2; PMID 21645326
- GH1 (growth hormone 1): ExTRI2 (0 up, 3 down); PMID 27825319
- MAPT (microtubule associated protein tau): ExTRI2; PMID 36813261
- SQSTM1 (sequestosome 1): ExTRI2; PMID 38098323
- VCAM1 (vascular cell adhesion molecule 1): ExTRI2; PMID 28600848
- SLC6A3 (solute carrier family 6 member 3): ExTRI2; PMID 17560790, 26305376
- LGMN (legumain): ExTRI2 (0 up, 7 down); PMID 28956004, 26462467, 29541256
- ELN (elastin): ExTRI2; PMID 33501750
- PTEN (phosphatase and tensin homolog): ExTRI2 (2 up, 33 down); PMID 26432617, 32417759, 31696470, 31934026, 32959108, 25384406, 21823007, 18722352 and 21 more
- TNFSF11 (TNF superfamily member 11): ExTRI2; PMID 35896699
- VIM (vimentin): ExTRI2 (0 up, 2 down); PMID 21823007, 33501750
- INSR (insulin receptor): ExTRI2; PMID 29411439
- LCN2 (lipocalin 2): ExTRI2; PMID 32987947
- SLC9A1 (solute carrier family 9 member A1): ExTRI2; PMID 27509531

Targets with no sign in the literature, given a positive sign by the database's default rules (23):
- ANXA2 (annexin A2): ExTRI2; PMID 26462467, 28956004
- ESRRB (estrogen related receptor beta): ExTRI2; PMID 26873851
- GPX4 (glutathione peroxidase 4): ExTRI2; PMID 19146923
- ID1 (inhibitor of DNA binding 1): ExTRI2; PMID 24504364
- MAPK8 (mitogen-activated protein kinase 8): ExTRI2; PMID 30634017
- MAPK8IP1 (mitogen-activated protein kinase 8 interacting protein 1): ExTRI2; PMID 19146923
- NANOG (Nanog homeobox): ExTRI2; PMID 36499566
- NCF1 (neutrophil cytosolic factor 1): ExTRI2; PMID 36042578
- NLRX1 (NLR family member X1): ExTRI2; PMID 32151250
- NR0B2 (nuclear receptor subfamily 0 group B member 2): ExTRI2; PMID 32151250
- PDHB (pyruvate dehydrogenase E1 subunit beta): ExTRI2; PMID 35618940
- PGK1 (phosphoglycerate kinase 1): ExTRI2; PMID 37873141
- PLAUR (plasminogen activator, urokinase receptor): ExTRI2; PMID 22223849
- PRKAA1 (protein kinase AMP-activated catalytic subunit alpha 1): ExTRI2; PMID 19144925
- RELA (RELA proto-oncogene, NF-kB subunit): ExTRI2; PMID 33633359
- SLC1A2 (solute carrier family 1 member 2): ExTRI2; PMID 27346864
- SLC41A1 (solute carrier family 41 member 1): ExTRI2; PMID 26453619
- SNCAIP (synuclein alpha interacting protein): ExTRI2; PMID 19229105
- SOX9 (SRY-box transcription factor 9): ExTRI2; PMID 30171910
- STAT1 (signal transducer and activator of transcription 1): ExTRI2; PMID 24963279
- TRAF6 (TNF receptor associated factor 6): ExTRI2; PMID 32151250
- TTR (transthyretin): ExTRI2; PMID 17487420
- XBP1 (X-box binding protein 1): ExTRI2; PMID 23447676
